Regulator: ZNF184 (zinc finger protein 184)
Species: Homo sapiens
Database: CollecTRI2
Regulator class: DNA-binding transcription factor
Content: signed links from curated resources and from text mining of abstracts (ExTRI2); counts in brackets are statements of an increase or a decrease

Targets with no sign in the literature, given a positive sign by the database's default rules (2):
- HLA-C (major histocompatibility complex, class I, C): ExTRI2; PMID 22140419
- CDKN2A (cyclin dependent kinase inhibitor 2A): HTRI; PMID 19340300
